One subsystem of Ankrah2021 - Genome scale metabolic model of Drosophila gut microbe Acetobacter fabarum (BioModels MODEL2002040002), a genome-scale metabolic model of Acetobacter fabarum: 3 reactions and 1 gene.

reaction | equation | compartment | EC | gene rule | PMID
Uroporphyrinogen methyltransferase | 2 S-Adenosyl-L-methionine + Uroporphyrinogen III → 2 S-Adenosyl-L-homocysteine + dihydrosirohydrochlorin + H+ | cytoplasm | 2.1.1.107 | HK20_04160 | -
Sirohydrochlorin dehydrogenase (NAD) | dihydrosirohydrochlorin + NAD+ → H+ + NADH + sirohydrochlorin | cytoplasm | 1.3.1.76 | HK20_04160 | -
Sirohydrochlorin ferrochelatase | Fe2+ + sirohydrochlorin → 3 H+ + Siroheme | cytoplasm | 4.99.1.4 | HK20_04160 | -

Subsystem: Siroheme biosynthesis